Drug: Olodaterol hydrochloride (JAN/USAN)
KEGG drug D10020
Also called: Striverdi respimat (TN)

Properties:
* Formula: C21H26N2O5. HCl
* Exact mass: 422.1609
* Mol weight: 422.90

Efficacy:
* Bronchodilator, beta2-Adrenergic receptor agonist

Diseases:
* Chronic obstructive pulmonary disease

Targets:
* ADRB2

Pathways of the targets:
* Calcium signaling pathway (hsa04020)
* cAMP signaling pathway (hsa04024)
* Neuroactive ligand-receptor interaction (hsa04080)

Metabolism:
* Enzyme: CYP2C9, CYP2C8, UGT2B7, UGT1A1, UGT1A7, UGT1A9

Class:
* Cardiovascular agent
* DG01456  Adrenergic receptor agonist
* DG01455  beta-Adrenergic receptor agonist
* DG01452  beta2-Adrenergic receptor agonist
* Metabolizing enzyme substrate
* DG02918  CYP2C8 substrate
* DG01642  CYP2C9 substrate
* DG02924  UGT substrate
* DG03183  UGT1A1 substrate
* DG03185  UGT1A7 substrate
* DG03188  UGT1A9 substrate
* DG03190  UGT2B7 substrate

Classification:
* Anatomical Therapeutic Chemical (ATC) classification > R RESPIRATORY SYSTEM > R03 DRUGS FOR OBSTRUCTIVE AIRWAY DISEASES > R03A ADRENERGICS, INHALANTS > R03AC Selective beta-2-adrenoreceptor agonists > R03AC19 Olodaterol
* USP drug classification > Respiratory Tract/Pulmonary Agents > Bronchodilators, Sympathomimetic > Olodaterol
* Drug groups > Cardiovascular agent > DG01456  Adrenergic receptor agonist > DG01455  beta-Adrenergic receptor agonist > DG01452  beta2-Adrenergic receptor agonist > DG01058  Olodaterol
* Drug groups > Metabolizing enzyme substrate > DG02918  CYP2C8 substrate > DG01058  Olodaterol
* Drug groups > Metabolizing enzyme substrate > DG01642  CYP2C9 substrate > DG01058  Olodaterol
* Drug groups > Metabolizing enzyme substrate > DG02924  UGT substrate > DG03183  UGT1A1 substrate > DG01058  Olodaterol
* Drug groups > Metabolizing enzyme substrate > DG02924  UGT substrate > DG03185  UGT1A7 substrate > DG01058  Olodaterol
* Drug groups > Metabolizing enzyme substrate > DG02924  UGT substrate > DG03188  UGT1A9 substrate > DG01058  Olodaterol
* Drug groups > Metabolizing enzyme substrate > DG02924  UGT substrate > DG03190  UGT2B7 substrate > DG01058  Olodaterol
* Target-based classification of drugs > G Protein-coupled receptors > Rhodopsin family > Adrenaline > ADRB2
* New drug approvals in the USA [br08319.html] > New molecular entities and new therapeutic biological products
* New drug approvals in the USA, Europe and Japan [br08328.html] > Approval dates by FDA, EMA and PMDA
* Drug metabolizing enzymes and transporters [br08309.html] > Drug metabolizing enzymes

Comment:
* Phenethylamine derivative
* ATC code: R03AC19
* Chemical structure group: DG01058
* Product (DG01058): D10020<US>
* Product (mixture): D10744<JP/US>

Cross-references:
* CAS: 869477-96-3
* PubChem: 135626741
* LigandBox: D10020
